Arsg, arylsulfatase G (Mus musculus)
====================================

Lipid-related gene in the LIPID MAPS Proteome Database (LMP002969). Gene ID 74008. UniProt Q3TYD4.

Synonyms: 6330406P08Rik; AI846872
Alternate names: arylsulfatase G; ASG
Map Location: 11 E1 11
EC Number: 3.1.6.-
Cofactor: Name=Ca(2+); Xref=ChEBI:CHEBI:29108; Evidence={ECO:0000250}; Note=Binds 1 Ca(2+) ion per subunit. {ECO:0000250};
Function: Displays arylsulfatase activity with pseudosubstrates at acidic pH, such as p-nitrocatechol sulfate. {ECO:0000250}.
Ptm: Glycosylated. {ECO:0000250}.
Ptm: N-glycosylated. {ECO:0000250}.
Ptm: The conversion to 3-oxoalanine (also known as C- formylglycine, FGly), of a serine or cysteine residue in prokaryotes and of a cysteine residue in eukaryotes, is critical for catalytic activity. {ECO:0000250}.
Similarity: Belongs to the sulfatase family. {ECO:0000305}.
Subcellular Location: Lysosome. Note=Previously observed endoplasmic reticulum localization is most likely due to folding/maturation problems for overexpressed proteins. {ECO:0000250}.
KEGG pathways: Lysosome
Reactome pathways: Glycosphingolipid metabolism; The activation of arylsulfatases
GO function: arylsulfatase activity (ISS); metal ion binding (IEA)
GO process: sulfur compound metabolic process (IEA)
GO component: endoplasmic reticulum (ISS); extracellular space (IEA); lysosome (ISS)
Domains: Alkaline phosphatase-like, alpha/beta/alpha; Alkaline-phosphatase-like, core domain; Sulfatase; Sulfatase, conserved site